Transferred to 2.7.11.27
EC 2.7.1.128
Class: Transferases > Transferring phosphorus-containing groups > Phosphotransferases with an alcohol group as acceptor

Comment:
  Transferred entry: [acetyl-CoA carboxylase] kinase. Now EC 2.7.11.27, [acetyl-CoA carboxylase] kinase

History:
  EC 2.7.1.128 created 1990 (EC 2.7.1.111 created 1984, incorporated 1992), deleted 2005
